Organism: Homo sapiens

Components:
NASP (Nuclear autoantigenic sperm protein, UniProt P49321-2), 2 copies
ASF1A (Histone chaperone ASF1A, UniProt Q9Y294), 1 copy

PDB structures: 7V1K
Evidence: biological system reconstruction evidence based on inference from background scientific knowledge used in manual assertion (ECO:0005547)
References: PMID 35489058, PMID 34819355

Complex: ASF1A-NASP, histone H3-H4 co-chaperone complex
Complex Portal accession: CPX-26609
Also called: Histone co-chaperone complex

Histone H3-H4 chaperone complex. Binds and stabilizes unbound histone H3-H4 to maintain a soluble reservoir and modulate degradation by autophagy. Both splicing variants of NASP (testicular (tNASP, P49321-1 and somatic (sNASP, P49321-2, part of this complex) are essential in maintaining a soluble pool of the H3-H4 dimers during the cell cyle and shield them from degradation by chaperone-mediated autophagy.

Properties: sNASP is believed to recognize the ASF1A-H3-H4 (or ASF1B-H3-H4, CPX-26608) complex via its TPR4 motif, which binds with high affinity to a seven-amino-acid peptide at the globular C-terminus of histone H3. This interaction, along with H3’s C-terminal binding to ASF1, facilitates the formation of a quaternary complex.

Gene Ontology: nucleus (GO:0005634); H3-H4 histone complex chaperone activity (GO:0000510); histone binding (GO:0042393)